Pathway figure: The renin-angiotensin system in NETosis in the coronavirus disease 2019 (COVID-19)
Paper: Role of the renin-angiotensin system in NETosis in the coronavirus disease 2019 (COVID-19). Qingguang Zhang, et al. Biomed Pharmacother. 2022 Apr;148:112718-112718. PMC8841219, F2
Text mining of the figure suggests these Homo sapiens genes: ACE, PRCP, ACE2
Text mining of the figure suggests these Mus musculus genes: Ace, Prcp, Ace2, Ang3, Ang2, Ang4, Ang5, Ang6

Caption: The diagrammatic sketch of angiotensin system. The diagrammatic sketch shows the metabolic pathway of angiotensin. ACE: angiotensin-converting enzyme; AGT: angiotensinogen; Ang 1–7: angiotensin 1–7; Ang I/II: angiotensin I/II; AT1/2: angiotensin II type 1/2 receptor; Mas: Mas-related G protein–coupled receptor; POP: prolyl oligopeptidase; PRCP: prolyl carboxypeptidase.
